Organism: Trichodesmium erythraeum (strain IMS101)

Member: Glutamyl-tRNA reductase, gene hemA (Tery_0949), UniProt Q117I4, EC 1.2.1.70
  (S)-4-amino-5-oxopentanoate + tRNA(Glu) + NADP(+) = L-glutamyl-tRNA(Glu) + NADPH + H(+) [RHEA:12344]
  Function: Catalyzes the NADPH-dependent reduction of glutamyl-tRNA(Glu) to glutamate 1-semialdehyde (GSA).
  Evidence for the pathway: by sequence model
Member: Glutamate-1-semialdehyde 2,1-aminomutase, gene hemL (Tery_2741), UniProt Q110Z9, EC 5.4.3.8
  (S)-4-amino-5-oxopentanoate = 5-aminolevulinate [RHEA:14265]
  Cofactors: pyridoxal 5'-phosphate
  Location: Cytoplasm
  Evidence for the pathway: by sequence model

Pathway: chlorophyll biosynthesis (porphyrin-containing compound metabolism) in Trichodesmium erythraeum (strain IMS101).
